Mdga1 (MGI:MGI:1922012)
GO-CAM causal activity model. Organism: Mus musculus.

Annotated activities:
- Mdga1 has no recorded molecular function [no data found: GO_REF:0000015]
- Mdga1 acts causally upstream of or within neuron migration [mutant phenotype: PMID 20473291]
- Mdga1 acts causally upstream of or within cerebral cortex radially oriented cell migration (occurs in cerebral cortex) [mutant phenotype: PMID 21104742]
Other statements:
- Mdga1 (located in membrane raft) [sequence orthology: GO_REF:0000008]